Technetium Tc 99m Dimercaptosuccinic Acid
Rattus norvegicus, Comparative Toxicogenomics Database, MeSH D019783

Effects on cell and tissue processes:
- Cholecalciferol inhibits the reaction [[Doxorubicin affects renal system process] which results in decreased uptake of Technetium Tc 99m Dimercaptosuccinic Acid], in Kidney (PMID 32812453)
- [Doxorubicin affects renal system process] which results in decreased uptake of Technetium Tc 99m Dimercaptosuccinic Acid, in Kidney (PMID 32812453)
- paricalcitol inhibits the reaction [[Doxorubicin affects renal system process] which results in decreased uptake of Technetium Tc 99m Dimercaptosuccinic Acid], in Kidney (PMID 32812453)
